betrixaban
Type: chemical
Organism: Homo sapiens
Identifier: CHEBI:140421

Targets:
betrixaban (chemical) down-regulates the activity of F10 by chemical inhibition. PMID 19297154